indole-3-acetate inactivation IX

Source: MetaCyc pathway diagram

Identifier: PWY-1741

Processes:
1. UDP-α-D-glucose + (indol-3-yl)acetate => UDP + 1-O-(indol-3-ylacetyl)-β-D-glucose
   catalysed by: indole-3-acetic acid glucosyltransferase / abscisic acid glucosyltransferase; IAA-glucose synthase (inhibited by IAA-N-Glc, a 1,2-diacyl-sn-glycerol 3-phosphate, 2,4-dichlorophenoxyacetate, an L-1-phosphatidylethanolamine, diphosphate, a 1-phosphatidyl-1D-myo-inositol, trans-zeatin, UDP)
2. myo-inositol + 1-O-(indol-3-ylacetyl)-β-D-glucose => 1D-1-O-(indol-3-yl)acetyl-myo-inositol + D-glucopyranose
   catalysed by: IAA-myo-inositol synthase
3. UDP-α-D-galactose + 1D-1-O-(indol-3-yl)acetyl-myo-inositol => H+ + 5-O-(indol-3-ylacetyl-myo-inositol) D-galactoside + UDP
   catalysed by: indol-3-ylacetyl-myo-inositol galactoside synthase
4. 1D-1-O-(indol-3-yl)acetyl-myo-inositol + UDP-β-L-arabinopyranose => indole-3-yl-acetyl-myo-inositol L-arabinoside + H+ + UDP
